MYOG (myogenin)
Homo sapiens, TRRUST v2

Content: regulatory links found by sentence-based text mining and checked by hand

Activated targets (1):
- MYEF2 (myelin expression factor 2): PMID 1656214

Targets, direction not stated (1):
- ACACB (acetyl-CoA carboxylase beta): PMID 11076940
